Drug group: Levacetylmethadol
KEGG drug group DG01000

## Class
* Neuropsychiatric agent
* DG01564  Opioid receptor agonist
* DG01563  mu-Opioid receptor agonist
* Analgesic
* DG01984  Opioid analgesics
* Metabolizing enzyme substrate
* DG01633  CYP3A/CYP3A4 substrate
* DG02913  CYP3A4 substrate

## Members
* D04716  Levomethadyl acetate (USAN); Levacetylmethadol (INN)
* D00840  Levomethadyl acetate hydrochloride (USAN)

## Comment
* ATC code: N07BC03
